MNXR180713: acyl-CoA: diacylglycerol acyltransferase (16:0)

Reaction: hexadecanoyl-CoA + 1,2-Diacyl-sn-glycerol (1-octadecanoyl,2-(9Z)-octadecenoyl, 18:0/18:1(9Z)) = CoA + Triacylglycerol (18:0/18:1(9Z)/16:0)
Not balanced or not checked.
Compounds:
- hexadecanoyl-CoA (MNXM1106160; chebi:57379), C37H62N7O17P3S, charge -4, SMILES CCCCCCCCCCCCCCCC(=O)SCCNC(=O)CCNC(=O)[C@H](O)C(C)(C)COP(=O)([O-])OP(=O)([O-])OC[C@H]1O[C@@H](N2C=NC3=C2N=CN=C3N)[C@H](O)[C@@H]1OP(=O)([O-])[O-]
- 1,2-Diacyl-sn-glycerol (1-octadecanoyl,2-(9Z)-octadecenoyl, 18:0/18:1(9Z)) (MNXM145575; biggM:12dgr1801819Z)
- CoA (MNXM727276; chebi:57287), C21H32N7O16P3S, charge -4, SMILES CC(C)(COP(=O)([O-])OP(=O)([O-])OC[C@H]1O[C@@H](N2C=NC3=C2N=CN=C3N)[C@H](O)[C@@H]1OP(=O)([O-])[O-])[C@@H](O)C(=O)NCCC(=O)NCCS
- Triacylglycerol (18:0/18:1(9Z)/16:0) (MNXM728784; seedM:cpd30575)

The same reaction in each source database:
- ModelSEED rxn34811 (acyl-CoA: diacylglycerol acyltransferase (16:0); R_ACOADAGAT1801819Z160): Palmitoyl-CoA + 1,2-Diacyl-sn-glycerol (1-octadecanoyl,2-(9Z)-octadecenoyl, 18:0/18:1(9Z)) = CoA + Triacylglycerol (18:0/18:1(9Z)/16:0)
